Curated chemical-gene interactions, Comparative Toxicogenomics Database
Organism: Rattus norvegicus

Effects on cell and tissue processes:
- [[bisphenol A co-treated with Dietary Fats co-treated with Resveratrol] results in increased nitric oxide metabolic process] which results in increased abundance of the compound, in Plasma (PMID 31489946)
- [[bisphenol A co-treated with Dietary Fats] results in increased nitric oxide metabolic process] which results in increased abundance of the compound, in Plasma (PMID 31489946)
- [Caffeine affects regulation of metabolic process] which results in decreased abundance of the compound, in Serum (PMID 31568846)

Compound: N,N-dimethylarginine (MeSH C018524)
